Organism: Homo sapiens
Source: PhosphoSitePlus regulatory sites

Modified sites with a known effect (4):
- S91 phosphorylation: GGGGGDGsPWSTSPL | process: DNA repair, altered; signaling pathway regulation | other binding: DNA (induced) | PMID 30804224
- S96 phosphorylation: DGSPWSTsPLGQPDI | process: DNA repair, altered; signaling pathway regulation | other binding: DNA (induced) | PMID 30804224
- S360 phosphorylation: RKRKKRTsIEVSVKG | domain Homeodomain | process: transcription, altered | other binding: DNA (disrupted) | note: Phosphorylation reduced binding to NORE and PORE, but not MORE motifs. | PMID 17543985
- T440 phosphorylation: PPHHGVQtPVQ____ | process: DNA repair, altered; signaling pathway regulation | other binding: DNA (induced) | PMID 30804224

Protein: POU3F2 (POU class 3 homeobox 2)
Protein type: DNA-binding; Motility/polarity/chemotaxis; Transcription factor
UniProt: P20265
